MNXR145875: 7alpha-hydroxycholest-4-en-3-one,NADPH:oxygenoxidoreductase(12alpha-hydroxylating)

Reaction: NADP(+) + 4-Cholesten-7alpha,12alpha-diol-3-one + H2O = 7alpha-hydroxycholest-4-en-3-one + O2 + NADPH
Not balanced or not checked.

The same reaction in each source database:
- ModelSEED rxn14052 (7alpha-hydroxycholest-4-en-3-one,NADPH:oxygenoxidoreductase(12alpha-hydroxylating)): NADPH + O2 + H+ + 7alpha-Hydroxycholest-4-en-3-one = H2O + NADP + 4-Cholesten-7alpha,12alpha-diol-3-one
